MNXR178528: RXN0-802.c

Reaction: UMP (MNXM1104823) + PROTEIN-PII2 (MNXM680872) = URIDYLYL-PII2 (MNXM722417)
Not balanced or not checked.
Compounds:
- UMP (MNXM1104823; chebi:57865), C9H11N2O9P, charge -2, SMILES O=C1C=CN([C@@H]2O[C@H](COP(=O)([O-])[O-])[C@@H](O)[C@H]2O)C(=O)N1
- PROTEIN-PII2 (MNXM680872; seedM:cpd29531)
- URIDYLYL-PII2 (MNXM722417; seedM:cpd29615)

The same reaction in each source database:
- ModelSEED rxn28795 (RXN0-802.c): URIDYLYL-PII2 = UMP + PROTEIN-PII2
